A biosynthetic gene cluster
Organism: Streptomyces viridochromogenes DSM 40736 (NCBI taxon 591159)
Biosynthetic class: ribosomal, RiPP (RiPP type Lanthipeptide)
Locus: GG657757.1, positions 8170944-8185829
Annotation: completeness complete, quality questionable.

Genes, in cluster order
- SSQG_07263 (EFL36745.1; 71 aa, - strand): conserved hypothetical protein. predicted role: biosynthetic; domains strepbact
- SSQG_07264 (EFL36746.1; 470 aa, + strand): protease
- SSQG_07265 (EFL36747.1; 714 aa, - strand): magnesium or manganese-dependent protein phosphatase. predicted role: other
- SSQG_07266 (EFL36748.1; 158 aa, + strand): two-component system response regulator
- SSQG_07267 (EFL36749.1; 699 aa, - strand): ABC transporter ATP-binding protein. predicted role: transport
- SSQG_07268 (EFL36750.1; 897 aa, - strand): membrane translocator. predicted role: biosynthetic; domains micKC, Pkinase, LANC_like
- SSQG_07269 (EFL36751.1; 842 aa, + strand): regulatory protein. predicted role: other

References: PMID 24802639

This cluster makes informatipeptin (MIBiG BGC0000518).

Compounds
- informatipeptin